Organism: Xanthomonas campestris pv. campestris (strain 8004)

Sub-pathway: CoA from (R)-pantothenate
Step 1 of 5: Type III pantothenate kinase, gene coaX (XC_4025), UniProt Q4UPF9, EC 2.7.1.33
  (R)-pantothenate + ATP = (R)-4'-phosphopantothenate + ADP + H(+) [RHEA:16373]
  Cofactors: NH4(+), K(+)
  Location: Cytoplasm
  Function: Catalyzes the phosphorylation of pantothenate (Pan), the first step in CoA biosynthesis.
  Evidence for the pathway: by sequence model
Step 4 of 5: Phosphopantetheine adenylyltransferase, gene coaD (XC_1723), UniProt Q4UVY5, EC 2.7.7.3
  (R)-4'-phosphopantetheine + ATP + H(+) = 3'-dephospho-CoA + diphosphate [RHEA:19801]
  Cofactors: Mg(2+)
  Location: Cytoplasm
  Evidence for the pathway: by sequence model
Step 5 of 5: Dephospho-CoA kinase, gene coaE (XC_1055), UniProt Q4UXU8, EC 2.7.1.24
  3'-dephospho-CoA + ATP = ADP + CoA + H(+) [RHEA:18245]
  Location: Cytoplasm
  Evidence for the pathway: by sequence model

Pathway: coenzyme A biosynthesis (cofactor biosynthesis) in Xanthomonas campestris pv. campestris (strain 8004).
